MNXR117199: TrmL

Reaction: S-adenosyl-L-homocysteine (MNXM1102167) + a 2'-O-methylcytidine34 in tRNA (MNXM14312) + H(+) (MNXM1) = S-adenosyl-L-methionine (MNXM1363767) + a cytidine34 in tRNA (MNXM16986)
Mass and charge balanced.
Compounds:
- S-adenosyl-L-homocysteine (MNXM1102167; chebi:57856), C14H20N6O5S, charge 0, SMILES NC1=NC=NC2=C1N=CN2[C@@H]1O[C@H](CSCC[C@H]([NH3+])C(=O)[O-])[C@@H](O)[C@H]1O
- a 2'-O-methylcytidine34 in tRNA (MNXM14312; metacycM:2-O-Methylcytidine-34-tRNAs), C10H13N3O11P2*2, charge -2, SMILES [*]OP(=O)([O-])OC[C@H]1O[C@@H](N2C=CC(N)=NC2=O)[C@H](OC)[C@@H]1OP(=O)([O-])O[*]
- H(+) (MNXM1; mnx:PROTON), H, charge 1, SMILES [H+]
- S-adenosyl-L-methionine (MNXM1363767; chebi:59789), C15H23N6O5S, charge 1, SMILES C[S+](CC[C@H]([NH3+])C(=O)[O-])C[C@H]1O[C@@H](N2C=NC3=C2N=CN=C3N)[C@H](O)[C@@H]1O
- a cytidine34 in tRNA (MNXM16986; metacycM:Cytidine-34-tRNAs), C9H11N3O11P2*2, charge -2, SMILES [*]OP(=O)([O-])OC[C@H]1O[C@@H](N2C=CC(N)=NC2=O)[C@H](O)[C@@H]1OP(=O)([O-])O[*]
EC numbers: 2.1.1.207 (tRNA (cytidine(34)-2'-O)-methyltransferase)

The same reaction in each source database:
- MetaCyc RXN-11860: S-adenosyl-L-methionine + a cytidine34 in tRNA => a 2'-O-methylcytidine34 in tRNA + S-adenosyl-L-homocysteine + H+
- ModelSEED rxn22199 (TrmL; RXN-11860.c; S-adenosyl-L-methionine:tRNA (cytidine34/5-carboxymethylaminomethyluridine34-2'-O)-methyltransferase; methyltransferase yibK; tRNA (cytidine34-2'-O)-methyltransferase; tRNA (cytidine34/5-carboxymethylaminomethyluridine34-2'-O)-methyltransferase; tRNA methyltransferase L; yibK (gene name)): S-Adenosyl-L-methionine + Cytidine-34-tRNAs = S-Adenosyl-homocysteine + H+ + 2-O-Methylcytidine-34-tRNAs
